A drug

## Properties
  Formula: C6418H9960N1732O1992S42
  Exact mass: 144511.9584
  Mol weight: 144600.97
  Type: Peptide Monoclonal antibody
  Sequence: (Heavy chain) EVQLVQSGGG LVKPGGSLRL SCAASGFTFS SFAMHWVRQA PGKGLEWISV IDTRGATYYA DSVKGRFTIS RDNAKNSLYL QMNSLRAEDT AVYYCARLGN FYYGMDVWGQ GTTVTVSSAS TKGPSVFPLA PSSKSTSGGT AALGCLVKDY FPEPVTVSWN SGALTSGVHT FPAVLQSSGL YSLSSVVTVP SSSLGTQTYI CNVNHKPSNT KVDKKVEPKS CDKTHTCPPC PAPELLGGPS VFLFPPKPKD TLMISRTPEV TCVVVDVSHE DPEVKFNWYV DGVEVHNAKT KPREEQYNST YRVVSVLTVL HQDWLNGKEY KCKVSNKALP APIEKTISKA KGQPREPQVY TLPPSRDELT KNQVSLTCLV KGFYPSDIAV EWESNGQPEN NYKTTPPVLD SDGSFFLYSK LTVDKSRWQQ GNVFSCSVMH EALHNHYTQK SLSLSPGK (Light chain) EIVLTQSPGT LSVSPGERAT LSCRASQSIG SSLHWYQQKP GQAPRLLIKY ASQSLSGIPD RFSGSGSGTD FTLTISRLEP EDFAVYYCHQ SSRLPHTFGQ GTKVEIKRTV AAPSVFIFPP SDEQLKSGTA SVVCLLNNFY PREAKVQWKV DNALQSGNSQ ESVTEQDSKD STYSLSSTLT LSKADYEKHK VYACEVTHQG LSSPVTKSFN RGEC (Disulfide bridge: H22-H95, H145-H201, H221-L214, H227-H'227, H230-H'230, H262-H322, H368-H426, H'22-H'95, H'145-H'201, H'221-L'214, H'262-H'322, H'368-H'426, L23-L88, L134-L194, L'23-L'88, L'134-L'194)

## Efficacy
  Antineoplastic, Insulin-like growth factor 1 receptor antibody

## Targets
  IGF1R (CD221)

## Pathways of the targets
  Focal adhesion (hsa04510)
  Adherens junction (hsa04520)

This drug is Robatumumab (USAN/INN).
KEGG drug D10056

## Classification
  Target-based classification of drugs > Protein kinases > Receptor tyrosine kinases (RTK) > INSR family > IGF1R (CD221)

## Cross-references
  CAS: 934235-44-6
  PubChem: 135626776
